GFPT1
Type: protein
Organism: Homo sapiens
Identifier: Q06210
Protein name: Glutamine--fructose-6-phosphate aminotransferase [isomerizing] 1

Targets:
GFPT1 up-regulates Hexosamine_biosynthesis (phenotype) (indirect). PMID 21310273
GFPT1 up-regulates Protein_glycosylation (phenotype) (indirect). PMID 21310273
GFPT1 up-regulates the quantity of 2-ammonio-2-deoxy-D-glucopyranose 6-phosphate(1-) (small molecule) by chemical modification. PMID 21310273
GFPT1 up-regulates the quantity of L-glutamate(1-) (small molecule) by chemical modification. PMID 21310273
GFPT1 down-regulates the quantity of D-fructofuranose 6-phosphate(2-) (small molecule) by chemical modification. PMID 21310273
GFPT1 down-regulates the quantity of L-glutamine zwitterion (small molecule) by chemical modification. PMID 21310273